CEP55 (Homo sapiens): relations recorded in PhosphoSitePlus

CEP55 has its phosphorylation controlled by CDK1 [PMID 16198290, 16964243, 18452278, 18669648, 18691976, 19276368 and 25 more]; MAPK1 [PMID 16198290, 16964243, 18452278, 18669648, 18691976, 19276368 and 25 more]; PLK1 [PMID 16198290, 16964243, 18669648, 19413330, 19664994, 19691289 and 15 more].